Significant dysregulation of genes involved in Colorectal Cancer Signaling Pathway in urothelial cells
Differential responses of epithelial cells from urinary and biliary tract to eggs of Schistosoma haematobium and S. mansoni. Rafael Nacif-Pimenta, et al. Sci Rep. 2019;9:10731. PMC6656753, Figure 4

Significant dysregulation of genes involved in Colorectal Cancer Signaling Pathway in urothelial cells. The pathway was significantly dysregulated at early time point in S. mansoni eggs co-cultured HCV29 cells, and all the perturbed genes were upregulated (genes colored in red). Adapted from map05210 Colorectal cancer, KEEG Database–.

Automatic matches of the figure's words to Homo sapiens gene names (unchecked): APC, ACF, BAD, CASP9, EGF, RHO, CASP3, DCC, MSH2, SMAD4, BAX, CCND1, MSH3
